4-methylbenzaldehyde
Homo sapiens, Comparative Toxicogenomics Database, MeSH C020627

Interactions in context:
- 4-methylbenzaldehyde binds to and results in decreased activity of AR protein (PMID 27633901)
- 4-methylbenzaldehyde binds to and results in decreased activity of ESR2 protein (PMID 27633901)
- 4-methylbenzaldehyde binds to and results in decreased activity of PGR protein (PMID 27633901)
- 4-methylbenzaldehyde binds to and results in decreased activity of PPARG protein (PMID 27633901)
